MTMR11 (myotubularin related protein 11)
Signalling relations curated in SPIKE. Organism: Homo sapiens.

- Interacts with: SMAD9 (Y2H) [PMID 15231748]